Zfp536 (MGI:MGI:1926102)
Organism: Mus musculus
Type: Gene Ontology causal activity model

Annotated activities:
- Zfp536 acts causally upstream of or within negative regulation of neuron differentiation [PMID 19398580]
- Zfp536 acts causally upstream of or within negative regulation of retinoic acid receptor signaling pathway [PMID 19398580]
- Zfp536 has retinoic acid-responsive element binding [PMID 19398580]
Other statements:
- Zfp536 (located in nucleus) [PMID 19398580]